F-box and WD-40 domain protein 4
KEGG ortholog K10262
Symbol: FBXW4, SHFM3

[Genes in model organisms]
* Homo sapiens (human): FBXW4
* Mus musculus (house mouse): Fbxw4
* Drosophila melanogaster (fruit fly): CG33969
* Rattus norvegicus (rat): Fbxw4
